Pathway figure: Suggested pathway for OL synthesis in S
Paper: A biosynthetic pathway for ornithine lipid formation dependent on a GH3 (Gretchen Hagen 3)-like enzyme in planctomycetes. Lucero Yazmin Rivera-Najera, et al. J Biol Chem. 2025 Oct;301(10). PMC12493201, F3

Caption: Suggested pathway for OL synthesis in S. acidiphila. X: unknown fatty acyl donor, for example, acyl-CoA or acyl-ACP
